Relations of Homo sapiens TNNT3 in Comparative Toxicogenomics Database, through Pathway Commons
Pathway Commons computed the links between genes from records about chemicals. Many just mean that two genes share a chemical or a treatment in the cited papers.

TNNT3 has its expression controlled by INS [PMID 28628672]; TGFB1 [PMID 30165855].
TNNT3 is affected by 17beta-estradiol [PMID 30165855]; 3-isobutyl-1-methyl-7H-xanthine [PMID 28628672]; 4,4'-sulfonyldiphenol [PMID 27685785]; benzo[a]pyrene [PMID 27901495]; bisphenol A [PMID 28628672]; dexamethasone [PMID 28628672]; folic acid [PMID 21867686]; indometacin [PMID 28628672]; ozone [PMID 35430440]; paracetamol [PMID 22230336]; tebuconazole [PMID 30458266]; valproic acid [PMID 29154799].